Data on one enzyme class from the literature (BRENDA) (part 4 of 8)
Reaction: Specific cleavage of Arg-/-Val bond in plasminogen to form plasmin
Function in Homo sapiens: malfunction (the concentrations of t-PA and PAI-1 in the plasma have been identified as variables contributing to the risk of arterial thrombosis) [McBane 2010]; physiological function (enzyme is a serine protease) [Borisov 2009]; physiological function (serine protease) [David 2010]; physiological function (tissue plasminogen activator and plasminogen activator inhibitor type 1 are the major regulators of plasmin generation, tissue plasminogen activator plays a pivotal role in the fibrinolytic system by converting the proenzyme plasminogen into the active enzyme plasmin) [Woernle 2009]; t-PA is a serine-protease enzyme containing 527 amino acid residues in five structural domains [Majidzadeh-A 2010]; physiological function (tissue plasminogen activator, t-PA, plays a pivotal role in the treatment of acute myocardial infarction, ischemic stroke, and deep vein thrombosis) [Majidzadeh-A 2010]; the DGDA sequence presents a functional epitope of TK12 and can be used as a potential novel antiangiogenic peptide [Kim 2010b]; physiological function (antiangiogenic activity can be elicited by the kringle domains 1 and 2 of tissue-type plasminogen activator, TK12, or the kringle 2 domain alone, overview. The anti-migratory effect of TK12 is mediated in part by its interference with integrin alpha2beta1, which is blocked by the Asp-Gly-Glu-Ala, DGDA, amino acid sequence, the DGDA peptide alone shows antiangiogenic activity and effectively inhibites VEGF-induced migration of HUVECs) [Kim 2010b]; the synthetic deca-peptide corresponding to the amino acid sequence Arg54-Trp63 of human tissue-type plasminogen activator kringle 2 domain, i.e. TKII-10, effectively inhibits VEGF-stimulated HUVECs migration and tube formation, but it demonstrats no inhibitory effect on VEGF-stimulated HUVECs proliferation, overview. TKII-10 effectively inhibits angiogenesis in vivo [Su 2010]; physiological function (the interplay between tissue plasminogen activator domains and fibrin structures plays a role in the regulation of fibrinolysis, kinetics, overview. The regulation of fibrinolysis depends on the starting nature of fibrin fibers and complex dynamic interaction between tPA and fibrin structures that vary over time. Fine fibrin is a better surface for plasminogen activation but more resistant to lysis) [Longstaff 2011]; physiological function (mechanism of action of tPA on oligodendrocyte survival and on the extent of white matter lesions in stroke, overview. tPA protects oligodendrocytes from apoptosis through an unexpected cytokine-like effect by the virtue of its epidermal growth factor-like domain, and tPA protects white matter from stroke-induced lesions. Aging differentially influences gray and white matter susceptibility to stroke. tPA, via extracellular regulated kinase 1/2 and Akt intracellular pathways, regulates the balance between proand antiapoptotic factors and reduces the activity of caspase 3) [Correa 2011]
Function in Homo sapiens: physiological function (tPA shows fibrinolytic activity and is used for fibrin clot-lysis) [Sereda 2011]; malfunction (tissue-plasminogen activator and plasminogen activator inhibitor, PAI-1, polymorphisms play a role in myocardial infarction within the Pakistanian population. The PAI-1 gene polymorphism has a gender specific role in the female myocardial infarction patients) [Ahmed 2011]; production of active K2S in Escherichia coli without the requirements of in vitro refolding process, method optimization, overview [Luo 2011]; physiological function (human tissue-plasminogen activator is a thrombolytic protein that plays an active role in dissolving fibrin clots by fibrinolysis and in activating plasminogen to plasmin in blood vessels) [Kang 2011, Kim 2012]; physiological function (tissue plasminogen activator is a thrombolytic protein that plays a key role in fibrinolysis by converting the plasminogen into plasmin which degrades fibrin clots in blood vessels) [Kang 2011]; physiological function (the enzyme may directly interact with NR2B subunits of N-methyl-D-aspartate receptors leading to a change in pharmacological properties of NR2B-containing NMDA receptors) [Ng 2012]; physiological function (the human tissue plasminogen activator is a serine protease known as the key component of the fibrinolytic system. t-PA converts the proenzyme plasminogen to plasmin, which in turn mediates the degradation of fibrin) [Rahimpour 2013]; evolution (human tissue plasminogen activator belongs to the serine protease family) [Long 2015]; metabolism urokinase-type plasminogen activator (uPA) and tissue-type plasminogen activator (tPA) are two serine proteases that contribute to initiating fibrinolysis by activating plasminogen. uPA is also an important tumour-associated protease due to its role in extracellular matrix remodelling [Li 2019]; physiological function (tissue-type plasminogen activator (tPA) is a serine protease that plays a crucial role in the fibrinolytic system) [Nabiabad 2018]
Expression in Homo sapiens: down-regulated (after 6-h exposure to cigarette smoke extract, the expression levels of t-PA protein in 10% and 20% cigarette smoke extract-treated groups reduce significantly when compared with that of control group) [Hu 2009]; after stimulation with 5% cigarette smoke extract for 0, 4, 6, 8, 12, 24 hours, no significant difference is found at the levels of tissue plasminogen protein and mRNA after 2-h simvastatin pre-treatment [Hu 2009]; basal expression of tissue plasminogen activator is not affected by any of the proinflammatory cytokines TNF-alpha, IL-1beta and IFN-gamma individually or in combination, no increase in tissue plasminogen activator synthesis is observed by ELISA when cells are stimulated with viral polyriboinosinic:polyribocytidylic acid RNA for 3 and 6 h, both with and without cytokine pretreatment [Woernle 2009]; up-regulated (viral polyriboinosinic:polyribocytidylic acid RNA in the culture medium increases mesangial tissue plasminogen activator expression, exposure of mesangial cells to viral polyriboinosinic:polyribocytidylic acid RNA at a concentration of 0.5 or 5 microg/ml increases significantly tissue plasminogen activator mRNA levels in a dose-dependent manner, an effect which is further enhanced with pretreatment of mesangial cells with the cytokine combination, a significant increase in tissue plasminogen activator protein is observed only when cells are pretreated with the combination of proinflammatory cytokines and additionally stimulated with viral polyriboinosinic:polyribocytidylic acid RNA, after 12 and 24 h of polyriboinosinic:polyribocytidylic acid RNA stimulation, tissue plasminogen activator release increases significantly under basal conditions, an effect which is further enhanced when cells are pretreated with the cytokine combination, the maximum increase is observed at 24 h) [Woernle 2009]; up-regulated (tPA is induced in epilepsy by a mechanism underlying seizure activity. Expression and cellular distribution of tPA in several epileptogenic pathologies, including hippocampal sclerosis, and developmental glioneuronal lesions, such as focal cortical dysplasia, cortical tubers in patients with the tuberous sclerosis complex and in gangliogliomas, using immuno-cytochemical, western blot and real-time quantitative PCR analysis, overview) [Iyer 2010]; up-regulated (adenosine potentiates mast cell tPA activity and tPA gene expression, abolished in the presence of adenosine deaminase. Adenosine upregulates A2A receptor subtype transcript-expression level in HMC-1 cells and human lung mast cells) [Sereda 2011]
Localisation in Homo sapiens: colocalised with annexin II [Diaz 2004]; membrane (exocytosed tPA-GFP is retained at the membrane surface without retrieval for more than 5 min in a vascular endothelial cell-specific manner. FnEK1K2 domains are responsible for binding of tPA-GFP to the membrane surface) [Suzuki 2009]; extracellular (the enzyme can be released into the extracellular space upon depolarizing stimulation) [Ng 2012]; extracellular [Kim 2012, Rahimpour 2013]
Source tissue in Homo sapiens: HMCB cell (Bowes melanoma) [Loskutoff 1988]; plasma (in plasma no t-PA activity is found but, after acid treatment or euglobulin precipitation part of the t-PA becomes active, the t-PA activity in euglobulin fractions of normal individuals is highly variable from person to person) [Loskutoff 1988]; breast cancer cell line (transformed, carcinoma) [Gerard 1989]; endothelium (of veins and arteries) [Gerard 1989]; fibrosarcoma cell line (transformed) [Gerard 1989]; HeLa cell (transformed cell line) [Gerard 1989]; hepatoma cell line (transformed) [Gerard 1989]; melanoma cell [Pennica 1983, Kaneko 1992]; plasma [Saksela 1985, Bu 2009, Robb 2009]; saliva [Saksela 1985]; seminal plasma [Saksela 1985]; tear [Saksela 1985]; urine [Saksela 1985]; uterus [Saksela 1985]; commercial preparation (from: Boehringer Mannheim) [Liu 1993]; commercial preparation (Sigma Chemical, Dorset) [Lomas 1993]; commercial preparation (Genentech, San Francisco) [Sherman 1995, Madison 1995]; melanoma cell (cell-conditioned serum-free medium, Bowes) [Bos 1992]; commercial preparation (mutant form of t-PA in which the active site serine is replaced by alanine, from Genentech, San Francisco) [Declerck 1992]; milk (of transgenic goat) [Denman 1991]; fibroblast (embryonic lung diploid cells, IMR-90 cells, ATCC, CCL186) [Itagaki 1991]; A-549 cell [Shim 2005]; DLD-1 cell [Shim 2005]; HCT-116 cell [Shim 2005]; HMEC-1 cell [Rolland 2006]; PANC-1 cell [Diaz 2004]; pancreas [Diaz 2004]; SK-PC-1 cell [Diaz 2004]; ovary [Ohnishi 2004]; pancreatic cancer cell line (PANC1) [Hurtado 2007]; decreased expression of tPA protein and mRNA by insulin and TSH [Susarla 2007]; thyroid cell line [Susarla 2007]; brain [Cacquevel 2007, Correa 2011, Ng 2012]; EAhy 926 cell (vascular endothelial cell line producing GFP-tagged tPA) [Suzuki 2009]; granule cell [Suzuki 2009]; blood (tPA has a half-life in the bloodstream in humans of 5 to 10 min. This short half-life prevents tPA from acting on subsequent and continued vessel occlusions that occur) [Adibhatla 2008]; central nervous system (tPA is expressed widely in the central nervous system and is involved in mechanisms of synaptic regulation and synaptic plasticity, both during development and in the mature brain) [Adibhatla 2008]; endothelial cell (arterial and venous concentrations of t-PA are significantly lower in hypertensive patients than in normotensive subjects) [Giannarelli 2008]; 16-year-old, previously healthy female who presents with a basilar artery occlusion and pontine ischemic stroke [Heil 2008]
Source tissue in Homo sapiens: endothelium [Robb 2009]; blood (functions as a thrombolytic enzyme) [Hou 2009]; brain (promotes events associated with synaptic plasticity and cell death, such as neurodegeneration and seizures) [Hou 2009]; hippocampus (tPA-plasmin system is abundantly expressed) [Hou 2009]; plasma (patients with depression show significantly lower plasma tPA concentrations than normal persons) [Hou 2009]; umbilical vein endothelial cell [Hu 2009]; commercial preparation (actilyse) [David 2010]; mesangial cell (incubated with culture medium containing polyriboinosinic:polyribocytidylic acid RNA in different concentrations) [Woernle 2009]; brain (tPA is induced in epilepsy by a mechanism underlying seizure activity. Expression and cellular distribution of tPA in several epileptogenic pathologies, including hippocampal sclerosis, and developmental glioneuronal lesions, such as focal cortical dysplasia, cortical tubers in patients with the tuberous sclerosis complex and in gangliogliomas, using immuno-cytochemical, western blot and real-time quantitative PCR analysis, overview. The analysis shows increased expression within the epileptogenic lesions compared to control specimens in both glial and neuronal cells. Quantitative real-time quantitative PCR analysis of tPA mRNA expression, overview) [Iyer 2010]; brain cortex [Iyer 2010]; hippocampus [Iyer 2010, Ng 2012]; neuron [Iyer 2010, Ng 2012]; tPA is strongly associated with agglomerates. Fine fibrin is a better surface for plasminogen activation but more resistant to lysis [Longstaff 2011]; cerebral grey matter [Correa 2011]; corpus callosum [Correa 2011]; oligodendrocyte [Correa 2011]; white matter [Correa 2011]; HMC-1 cell [Sereda 2011]; lung [Sereda 2011]; mast cell (from lung) [Sereda 2011]; amygdala [Ng 2012]; cerebellum [Ng 2012]; cerebral cortex [Ng 2012]; glial cell [Ng 2012]; hypothalamus [Ng 2012]; microglia [Ng 2012]; blood [Kim 2012]; umbilical vein endothelial cell (HUVEC) [Heid 2017]
Post-translational modification in Homo sapiens: glycoprotein (glycosylated at three of the four potential glycosylation sites) [Saksela 1985]; glycoprotein [Denman 1991, Hua 1997]; glycoprotein (3 major N-linked sites and one O-linked site are identified: site-specific N-glycosylation at typical Asn-Xaa-Ser/Thr motifs are due to asparagine glycosylation at sequence positions 117, 184, and 448, glycosylation at each individual site is heterogeneous: Asn117 glycosylation site contains high-mannose structures, whereas Asn184 and Asn448 are modified by complex/hybrid oligosaccharide structures. 2 further glycosylation site are identified in low abundance: the major oligosaccharides modifying Asn142 are biantennary monosialo and asialo hybrid and mannose-5-type structures, the other glycosylation site is at Thr61, elongation of O-fucose to bi-, tri-, and tetrasaccharides at Thr61 is identified at levels of about 0.7%) [Borisov 2009]; proteolytic modification Pichia pastoris Kex2p protease can cleave the secreted tPA-serine protease domain [Gong 2015]
Variants in Homo sapiens: F423A (two chain form, site-directed mutagenesis) [Ke 1997]; F423A/R275E (single-chain form, site-directed mutagenesis) [Ke 1997]; F423E (two chain form, site-directed mutagenesis) [Ke 1997]; F423E/R275E (single-chain form, site-directed mutagenesis) [Ke 1997]; L420A (two chain form, site-directed mutagenesis) [Ke 1997]; L420A/R275E (single-chain form, site-directed mutagenesis) [Ke 1997]; L420E (two chain form, site-directed mutagenesis) [Ke 1997]; L420E/R275E (single-chain form, site-directed mutagenesis) [Ke 1997]; P422A (two chain form, site-directed mutagenesis) [Ke 1997]; P422A/R275E (single-chain form, site-directed mutagenesis) [Ke 1997]; P422E/R275E (single-chain form, site-directed mutagenesis) [Ke 1997]; P422G/R275E (single-chain form, site-directed mutagenesis) [Ke 1997]; R275E (single-chain form, site-directed mutagenesis) [Ke 1997]; R275E/P422E (site-directed mutagenesis) [Ke 1997]; R275E/P422G (site-directed mutagenesis) [Ke 1997]; S421E (two chain form, site-directed mutagenesis) [Ke 1997]; S421E/R275E (single-chain form, site-directed mutagenesis) [Ke 1997]; S421G (two chain form, site-directed mutagenesis) [Ke 1997]; S421G/R275E (single-chain form, site-directed mutagenesis) [Ke 1997]; recombinant human tissue-type plasminogen activator derivative (r-PA) (deletion mutant lacking the 4th-175th amino acid residues of t-PA), fused with thioredoxin (Trx), is expressed in Escherichia coli. Trx-r-PA fusion protein is almost completely expressed in the form of inclusion bodies and without activity. An optimized on-column refolding process for Trx-r-PA inclusion bodies is established: The collected Trx-r-PA inclusion bodies are dissolved in 6 M guanidine hydrochloride, and the denatured protein is separated from dithiothreitol and guanidine hydrochloride with a G25 column and simultaneously dissolved in 8 M urea containing oxidized glutathione. Refolding of Trx-r-PA protein on Sephacryl S-200 column with a decreasing urea gradient combined with two-stage temperature control is employed, and the activity recovery of refolded protein is increased from 3.6 to 13.8% in comparison with the usual dilution refolding [Liu 2006]; it is shown that tPA induces a rapid and transient phosphorylation of the epidermal growth factor receptor. Specific EGFR kinase inhibitors abolish the tPA induced phosphorylation of the extracellular activated kinases 1/2 and cell proliferation. Mitogenic activity of tPA is inhibited by siRNA depletion of EGFR, thus confirming the involvement of this receptor in tPA triggered signalling. It is shown that the signalling and mitogenic effects of tPA require its proteolytic activity, the activity of the metalloprotease-9 and active heparin binding-epidermal growth factor [Hurtado 2007]
Variants in Homo sapiens: S478A (efficacy of expression of the mutant and wild-type is similar, but the mutant does not appear in the culture medium after 24 h either complexed with plasminogen activator inhibitor-1 or in the free form. Intracellular distribution is indistinguishable to the wild-type, but it is present at higher concentrations than the wild-type near the plasma membrane) [Suzuki 2009]; a synthetic deca-peptide corresponding to the amino acid sequence Arg54-Trp63 of human tissue-type plasminogen activator kringle 2 domain, named TKII-10, is produced and tested for its ability to inhibit endothelial cell proliferation, migration, tube formation in vitro, and angiogenesis in vivo. Another peptide TKII-10S, composed of the same 10 amino acids as TKII-10 but in a different sequence, is also produced and tested, showing that TKII-10 potently inhibits VEGF-stimulated endothelial cell migration and tube formation in a dose-dependent, as well as sequence-dependent manner in vitro while it is inactive in inhibiting endothelial cell proliferation. Furthermore, TKII-10 potently inhibits angiogenesis in chick chorioallantoic membrane and mouse cornea. The middle four amino acids DGDA in their sequence play an important role in TKII-10 angiogenesis inhibition [Su 2010]; K213A/H214A/R215A/R216A (construction of a chimeric tissue plasminogen activator (t-PA) through kringle 2 domain removal and replacement of t-PA finger domain with the Vampire bat plasminogen activator one. Vampire bat plasminogen activator (b-PA) is a plasminogen activator with higher fibrin affinity and specificity in comparison to t-PA resulting in reduced probability of hemorrhage. b-PA is also resistant to plasminogen activator inhibitor-1 showing higher half-life compared to other variants of t-PA. The KHRR sequence at the initial part of protease domain is replaced by four alanine residues. The activity of therecombinant protein in the presence of fibrin is 1560 times more than its activity in the absence of fibrin, showing its higher specificity to fibrin. The chimeric enzyme shows 1.2fold higher fibrin binding in comparison to full-length enzyme) [Kazemali 2014]; construction of a chimeric-truncated form of tissue-type plasminogen activator with improved fibrin affinity and resistance to plasminogen activator inhibitor-1 [Mahboudi 2013]; the RGDS motif is fused to the enzyme's C-terminus. RGDS, as the binding motif of integrin, improves the specific affinity of the recombinant tPA to substrate. The similar diameter of the halo patterns of His-tag-PSP-tPA-RGDS and tPA-RGDS suggests that they exhibit similar amidolytic activities in vitro [Long 2015]
Variants in Homo sapiens: construction of tissue plasminogen activator (tPA)-loaded iron oxide nanoparticles (SPIONDex-COOH-tPA) which can target blood clots via magnetic guidance and induce local fibrinolysis, overview. tPA is bound to the particles via adsorption or covalent binding due to a 1-ethyl-3-(3-dimethylaminopropyl) carbodiimide (EDC)/N-hydroxysuccinimide (NHS) ester. The hydrodynamic size of carboxymethylated SPIONs depends on covalently bound or adsorbed tPA. In case of covalent immobilization, the supernatants exhibit only minimal activity below 10%, while the supernatant of the adsorptive approach shows an activity of approx. 15% for all tPA concentrations. Analysis of biocompatibility of the particles [Heid 2017]; engineering on tPA to reduce its inhibition by PAI-1 without compromising its thrombolytic effect is a continuous effort [Gong 2015]; S478A/C395A/N448Q site-directed mutagenesis in the serine protease domain [Gong 2015]; construction of a truncated form of the tissue plasminogen activator, K2S, which has a longer plasma half-life, better diffusion into the clot, and higher fibrinolytic activity [Abdoli Nasab 2016]; the activity of tPA is increased by splicing the active site of dodder-cuscutain gene to human tPA. The chimeric cDNA of tPA is constructed through splicing by overlap extension PCR (SOEing-PCR) method and transferred to the hairy roots of tobacco using different strains of Agrobacterium rhizogenes. Agrobacterium rhizogenes strain ATCC 15834 is the most favorable strain for the induction of hairy roots in tobacco, overview [Nabiabad 2018]

Enzyme: EC 3.4.21.68: t-Plasminogen activator.

References:
[Loskutoff 1988] Loskutoff, D.J.; Schleef, R.R. Plasminogen activators and their inhibitors (1988), Methods Enzymol., 163, 293-302.
[Gerard 1989] Gerard, R.D.; Meidell, R.S. Regulation of tissue plasminogen activator expression (1989), Annu. Rev. Physiol., 51, 245-262.
[Pennica 1983] Pennica, D.; Holmes, W.E.; Kohr, W.J.; Harkins, R.N.; Vehar, G.A.; Ward, C.A.; Bennett, W.F.; Yelverton, E.; Seeburg, P.H.; Heyneker, H.L.; Goeddel, D.V.; Collen, D. Cloning and expression of human tissue-type plasminogen activator cDNA in E. coli (1983), Nature, 301, 214-221.
[Saksela 1985] Saksela, O. Plasminogen activation and regulation of pericellular proteolysis (1985), Biochim. Biophys. Acta, 823, 35-65.
[Liu 1993] Liu, J.N.; Gurewich, V. Substrate inhibition of fibrin-dependent plasminogen activation by tissue-type plasminogen activator (1993), J. Biol. Chem., 268, 12257-12259.
[Lomas 1993] Lomas, D.A.; Evans, D.L.; Upton, C.; McFadden, G.; Carrell, R.W. Inhibition of plasmin, urokinase, tissue plasminogen activator, and C1S by a myxoma virus serine proteinase inhibitor (1993), J. Biol. Chem., 268, 516-521.
[Sherman 1995] Sherman, P.M.; Lawrence, D.A.; Verhamme, I.M.; Paielli, D.; Shore, J.D.; Ginsburg, D. Identification of tissue-type plasminogen activator-specific plasminogen activator inhibitor-1 mutants. Evidence that second sites of interaction contribute to target specificity (1995), J. Biol. Chem., 270, 9301-9306.
[Madison 1995] Madison, E.L.; Coombs, G.S.; Corey, D.R. Substrate specificity of tissue type plasminogen activator. Characterization of the fibrin independent specificity of t-PA for plasminogen (1995), J. Biol. Chem., 270, 7558-7562.
[Bos 1992] Bos, R.; Berger, L.; Nieuenhuizen, W. One-step purification of tissue-type plasminogen activator using affinity chromatography with a special monoclonal antibody under mild conditions (1992), Biochim. Biophys. Acta, 1117, 188-192.
[Declerck 1992] Declerck, P.J.; De Mol, M.; Vaughan, D.E.; Collen, D. Identification of a conformationally distinct form of plasminogen activator inhibitor-1, acting as a noninhibitory substrate for tissue-type plasminogen activator (1992), J. Biol. Chem., 267, 11693-11696.
[Kaneko 1992] Kaneko, M.; Sakata, Y.; Matsuda, M.; Mimuro, J. Interactions between the finger and kringle-2 domains of tissue-type plasminogen activator and plasminogen activator inhibitor-1 (1992), J. Biochem., 111, 244-248.
[Denman 1991] Denman, J.; Hayes, M.; O'Day, C.; Edmunds, T.; Bartlett, C.; Hirani, S.; Ebert, K.M.; Gordon, K.; McPherson, J.M. Transgenic expression of a variant of human tissue-type plasminogen activator in goat milk: purification and characterization of the recombinant enzyme (1991), Biotechnology (N.Y.), 9, 839-843.
[Itagaki 1991] Itagaki, Y.; Yasuda, H.; Morinaga, T.; Mitsuda, S.; Higashio, K. Purification and characterization of tissue plasminogen activator secreted by human embryonic lung diploid fibroblasts, IMR-90 cells [published erratum appears in Agric Biol Chem 1991 Jun;55(6):A10] (1991), Agric. Biol. Chem., 55, 1225-1232.
[Hua 1997] Hua, Z.C. Renaturation and purification of recombinant tissue-type plasminogen activator expressed in E. coli (1997), Biochem. Mol. Biol. Int., 41, 815-820.
[Ke 1997] Ke, S.H.; Tachias, K.; Lamba, D.; Bode, W.; Madison, E.L. Identification of a hydrophobic exosite on tissue type plasminogen activator that modulates specificity for plasminogen (1997), J. Biol. Chem., 272, 1811-1816.
[Shim 2005] Shim, B.S.; Kang, B.H.; Hong, Y.K.; Kim, H.K.; Lee, I.H.; Lee, S.Y.; Lee, Y.J.; Lee, S.K.; Joe, Y.A. The kringle domain of tissue-type plasminogen activator inhibits in vivo tumor growth (2005), Biochem. Biophys. Res. Commun., 327, 1155-1162.
[Rolland 2006] Rolland, Y.; Demeule, M.; Beliveau, R. Melanotransferrin stimulates t-PA-dependent activation of plasminogen in endothelial cells leading to cell detachment (2006), Biochim. Biophys. Acta, 1763, 393-401.
[Diaz 2004] Diaz, V.M.; Hurtado, M.; Thomson, T.M.; Reventos, J.; Paciucci, R. Specific interaction of tissue-type plasminogen activator (t-PA) with annexin II on the membrane of pancreatic cancer cells activates plasminogen and promotes invasion in vitro (2004), Gut, 53, 993-1000.
[Ohnishi 2004] Ohnishi, J.; Yokota, J.; Rajapakse, R.G.S.C.; Ohnishi, E.; Kudo, T.; Wada, S.i.; Takahashi, T. Activity of an enzyme converting single-chain tissue-type plasminogen activator to the two-chain form in preovulatory human follicular fluid (2004), Mol. Reprod. Dev., 67, 178-185.
[Liu 2006] Liu, H.; Zhou, X.; Zhang, Y. A comparative investigation on different refolding strategies of recombinant human tissue-type plasminogen activator derivative (2006), Biotechnol. Lett., 28, 457-463.
[Hurtado 2007] Hurtado, M.; Lozano, J.J.; Castellanos, E.; Lopez-Fernandez, L.A.; Harshman, K.; Martinez-A, C.; Ortiz, A.R.; Thomson, T.M.; Paciucci, R. Activation of the epidermal growth factor signalling pathway by tissue plasminogen activator in pancreas cancer cells (2007), Gut, 56, 1266-1274.
[Susarla 2007] Susarla, R.; Watkinson, J.C.; Eggo, M.C. Regulation of plasminogen activators in human thyroid follicular cells and their relationship to differentiated function (2007), J. Cell. Physiol., 212, 643-654.
[Cacquevel 2007] Cacquevel, M.; Launay, S.; Castel, H.; Benchenane, K.; Cheenne, S.; Buee, L.; Moons, L.; Delacourte, A.; Carmeliet, P.; Vivien, D. Ageing and amyloid-beta peptide deposition contribute to an impaired brain tissue plasminogen activator activity by different mechanisms (2007), Neurobiol. Dis., 27, 164-173.
[Bu 2009] Bu, C.; Gao, L.; Xie, W.; Zhang, J.; He, Y.; Cai, G.; McCrae, K.R. beta2-glycoprotein i is a cofactor for tissue plasminogen activator-mediated plasminogen activation (2009), Arthritis Rheum., 60, 559-568.
[Suzuki 2009] Suzuki, Y.; Mogami, H.; Ihara, H.; Urano, T. Unique secretory dynamics of tissue plasminogen activator and its modulation by plasminogen activator inhibitor-1 in vascular endothelial cells (2009), Blood, 113, 470-478.
[Adibhatla 2008] Adibhatla, R.M.; Hatcher, J.F. Tissue plasminogen activator (tPA) and matrix metalloproteinases in the pathogenesis of stroke: therapeutic strategies (2008), CNS Neurol. Disord. Drug Targets, 7, 243-253.
[Giannarelli 2008] Giannarelli, C.; Virdis, A.; De Negri, F.; Duranti, E.; Magagna, A.; Ghiadoni, L.; Salvetti, A.; Taddei, S. Tissue-type plasminogen activator release in healthy subjects and hypertensive patients: relationship with beta-adrenergic receptors and the nitric oxide pathway (2008), Hypertension, 52, 314-321.
[Heil 2008] Heil, J.W.; Malinowski, L.; Rinderknecht, A.; Broderick, J.P.; Franz, D. Use of intravenous tissue plasminogen activator in a 16-year-old patient with basilar occlusion (2008), J. Child Neurol., 23, 1049-1053.
[Robb 2009] Robb, A.O.; Mills, N.L.; Din, J.N.; Cameron, S.; Ludlam, C.A.; Newby, D.E.; Denison, F.C. Acute endothelial tissue plasminogen activator release in pregnancy (2009), J. Thromb. Haemost., 7, 138-142.
[Hou 2009] Hou, S.J.; Yen, F.C.; Tsai, S.J. Is dysfunction of the tissue plasminogen activator (tPA)-plasmin pathway a link between major depression and cardiovascular disease? (2009), Med. Hypotheses, 72, 166-168.
[McBane 2010] McBane, R.D.; Hardison, R.M.; Sobel, B.E.; Sobel, B.E. Comparison of plasminogen activator inhibitor-1, tissue type plasminogen activator antigen, fibrinogen, and D-dimer levels in various age decades in patients with type 2 diabetes mellitus and stable coronary artery disease (from the BARI 2D trial) (2010), Am. J. Cardiol., 105, 17-24.
[Borisov 2009] Borisov, O.V.; Field, M.; Ling, V.T.; Harris, R.J. Characterization of oligosaccharides in recombinant tissue plasminogen activator produced in Chinese hamster ovary cells: two decades of analytical technology development (2009), Anal. Chem., 81, 9744-9754.
[Hu 2009] Hu, X.Y.; Ma, Y.H.; Wang, C.; Yang, Y.H. Effects of simvastatin on cigarette smoke extract induced tissue-type plasminogen activator and plasminogen activator inhibitor-1 expression in human umbilical vein endothelial cells (2009), Chin. Med. Sci., 122, 2380-2385.
[David 2010] David, H.N.; Haelewyn, B.; Risso, J.J.; Colloch, N.; Abraini, J.H. Xenon is an inhibitor of tissue-plasminogen activator: adverse and beneficial effects in a rat model of thromboembolic stroke (2010), J. Cereb. Blood Flow Metab., 30, 718-728.
[Woernle 2009] Woernle, M.; Roeder, M.; Sauter, M.; Merkle, M.; Ribeiro, A. Effect of dsRNA on mesangial cell synthesis of plasminogen activator inhibitor type 1 and tissue plasminogen activator (2009), Nephron Exp. Nephrol., 113, 57-65.
[Iyer 2010] Iyer, A.M.; Zurolo, E.; Boer, K.; Baayen, J.C.; Giangaspero, F.; Arcella, A.; Di Gennaro, G.C.; Esposito, V.; Spliet, W.G.; van Rijen, P.C.; Troost, D.; Gorter, J.A.; Aronica, E. Tissue plasminogen activator and urokinase plasminogen activator in human epileptogenic pathologies (2010), Neuroscience, 167, 929-945.
[Majidzadeh-A 2010] Majidzadeh-A, K.; Khalaj, V.; Fatemeh, D.; Mahdi, H.; Farzaneh, B.; Ahmad, A.; Mahboudi, F. Cloning and expression of functional full-length human tissue plasminogen activator in Pichia pastoris (2010), Appl. Biochem. Biotechnol., 162, 2037-2048.
[Kim 2010b] Kim, H.; Joe, Y. DGDA, a local sequence of the kringle 2 domain, is a functional motif of the tissue-type plasminogen activators antiangiogenic kringle domain (2010), Biochem. Biophys. Res. Commun., 391, 166-169.
[Su 2010] Su, L.; Xu, X.; Zhao, H.; Gu, Q.; Zou, H. In vitro and in vivo antiangiogenic activity of a novel deca-peptide derived from human tissue-type plasminogen activator kringle 2 (2010), Biochem. Biophys. Res. Commun., 396, 1012-1017.
[Longstaff 2011] Longstaff, C.; Thelwell, C.; Williams, S.C.; Silva, M.M.; Szabo, L.; Kolev, K. The interplay between tissue plasminogen activator domains and fibrin structures in the regulation of fibrinolysis: kinetic and microscopic studies (2011), Blood, 117, 661-668.
[Correa 2011] Correa, F.; Gauberti, M.; Parcq, J.; Macrez, R.; Hommet, Y.; Obiang, P.; Hernangomez, M.; Montagne, A.; Liot, G.; Guaza, C.; Maubert, E.; Ali, C.; Vivien, D.; Docagne, F. Tissue plasminogen activator prevents white matter damage following stroke (2011), J. Exp. Med., 208, 1229-1242.
[Sereda 2011] Sereda, M.J.; Bradding, P.; Vial, C. Adenosine potentiates human lung mast cell tissue plasminogen activator activity (2011), J. Immunol., 186, 1209-1217.
[Ahmed 2011] Ahmed, W.; Malik, M.; Saeed, I.; Khan, A.A.; Sadeque, A.; Kaleem, U.; Ahmed, N.; Ajmal, M.; Azam, M.; Qamar, R. Role of tissue plasminogen activator and plasminogen activator inhibitor polymorphism in myocardial infarction (2011), Mol. Biol. Rep., 38, 2541-2548.
[Luo 2011] Luo, X.G.; Tian, W.J.; Ni, M.; Jing, X.L.; Lv, L.H.; Wang, N.; Jiang, Y.; Zhang, T.C. Soluble expression of active recombinant human tissue plasminogen activator derivative (K2S) in Escherichia coli (2011), Pharm. Biol., 49, 653-657.
[Kang 2011] Kang, S.; Ajjappala, H.; Seo, H.; Sim, J.; Yoon, S.; Koo, B.; Kim, Y.; Lee, S.; Hahn, B. Expression of the human tissue-plasminogen activator in hairy roots of oriental melon (Cucumis melo) (2011), Plant Mol. Biol. Rep., 29, 919-926.
[Kazemali 2014] Kazemali, M.; Majidzadeh-A, K.; Sardari, S.; Saadatirad, A.H.; Khalaj, V.; Zarei, N.; Barkhordari, F.; Adeli, A.; Mahboudi, F. Design of a novel chimeric tissue plasminogen activator with favorable Vampire bat plasminogen activator properties (2014), Enzyme Microb. Technol., 67, 82-86.
[Mahboudi 2013] Mahboudi, F.; Barkhordari, F.; Godarzi, R.M.; Enayati, S.; Davami, F. A fed-batch based cultivation mode in Escherichia coli results in improved specific activity of a novel chimeric-truncated form of tissue plasminogen activator (2013), J. Appl. Microbiol., 114, 364-372.
[Ng 2012] Ng, K.S.; Leung, H.W.; Wong, P.T.; Low, C.M. Cleavage of the NR2B subunit amino terminus of N-methyl-D-aspartate (NMDA) receptor by tissue plasminogen activator: identification of the cleavage site and characterization of ifenprodil and glycine affinities on truncated NMDA receptor (2012), J. Biol. Chem., 287, 25520-25529.
[Kim 2012] Kim, S.; Sim, J.; Ajjappala, H.; Kim, Y.; Hahn, B. Expression and large-scale production of the biochemically active human tissue-plasminogen activator in hairy roots of Oriental melon (Cucumis melo) (2012), J. Biosci. Bioeng., 113, 106-111.
[Rahimpour 2013] Rahimpour, A.; Vaziri, B.; Moazzami, R.; Nematollahi, L.; Barkhordari, F.; Kokabee, L.; Adeli, A.; Mahboudi, F. Engineering the cellular protein secretory pathway for enhancement of recombinant tissue plasminogen activator expression in Chinese hamster ovary cells: effects of CERT and XBP1s genes (2013), J. Microbiol. Biotechnol., 23, 1116-1122.
[Long 2015] Long, X.; Gou, Y.; Luo, M.; Zhang, S.; Zhang, H.; Bai, L.; Wu, S.; He, Q.; Chen, K.; Huang, A.; Zhou, J.; Wang, D. Soluble expression, purification, and characterization of active recombinant human tissue plasminogen activator by auto-induction in E. coli (2015), BMC Biotechnol., 15, 13 .
[Li 2019] Li, C.Y.; de Veer, S.J.; Law, R.H.P.; Whisstock, J.C.; Craik, D.J.; Swedberg, J.E. Characterising the subsite specificity of urokinase-type plasminogen activator and tissue-type plasminogen activator using a sequence-defined peptide aldehyde library (2019), ChemBioChem, 20, 46-50 .
[Heid 2017] Heid, S.; Unterweger, H.; Tietze, R.; Friedrich, R.; Weigel, B.; Cicha, I.; Eberbeck, D.; Boccaccini, A.; Alexiou, C.; Lyer, S. Synthesis and characterization of tissue plasminogen activator - functionalized superparamagnetic iron oxide nanoparticles for targeted fibrin clot dissolution (2017), Int. J. Mol. Sci., 18, E1837 .
[Gong 2015] Gong, L.; Liu, M.; Zeng, T.; Shi, X.; Yuan, C.; Andreasen, P.A.; Huang, M. Crystal structure of the Michaelis complex between tissue-type plasminogen activator and plasminogen activators inhibitor-1 (2015), J. Biol. Chem., 290, 25795-25804 .
[Abdoli Nasab 2016] Abdoli Nasab, M.; Jalali Javaran, M.; Cusido, R.M.; Palazon, J. Purification of recombinant tissue plasminogen activator (rtPA) protein from transplastomic tobacco plants (2016), Plant Physiol. Biochem., 108, 139-144 .
[Nabiabad 2018] Nabiabad, H.S.; Piri, K.; Amini, M. Expression of active chimeric-tissue plasminogen activator in tobacco hairy roots, identification of a DNA aptamer and purification by aptamer functionalized-MWCNTs chromatography (2018), Protein Expr. Purif., 152, 137-145 .